# T-box(Ala) - Bacillales

Organism: Bacillales
Source: RegPrecise 3
Regulator type: RNA regulatory element
Genomes: Bacillus clausii KSM-K16 (1 genes); Oceanobacillus iheyensis HTE831 (1 genes); Bacillus subtilis subsp. subtilis str. 168 (1 genes); Bacillus cereus ATCC 14579 (1 genes); Geobacillus kaustophilus HTA426 (1 genes); Bacillus halodurans C-125 (1 genes); Bacillus licheniformis DSM 13 (1 genes); Bacillus pumilus SAFR-032 (1 genes); Bacillus amyloliquefaciens FZB42 (1 genes); Anoxybacillus flavithermus WK1 (1 genes)

Regulated gene orthologs, most conserved first:
- alaS (Alanyl-tRNA synthetase (EC 6.1.1.7)): 10 of 10 genomes (ABC1592, OB2009, BSU27410, BC4383, GK2556, BH1267, BLi02869, BPUM_2380, RBAM_024510, Aflv_0744)

Biological process: Amino acid metabolism
Effector: Ala-tRNA
Regulator family: RF00230
